Axitinib (JAN/USAN)
KEGG drug D03218
Also called: Inlyta (TN)

Properties
  Formula: C22H18N4OS
  Exact mass: 386.1201
  Mol weight: 386.47

Efficacy
  Antineoplastic, Receptor tyrosine kinase inhibitor

Diseases
  Renal cell carcinoma

Targets
  VEGFR1 (FLT1)
  VEGFR2 (KDR)
  VEGFR3 (FLT4)

Pathways of the targets
  MAPK signaling pathway (hsa04010)
  VEGF signaling pathway (hsa04370)
  Pathways in cancer (hsa05200)

Metabolism
  Enzyme: CYP3A4, CYP3A5

Class
  Antineoplastic
  DG01918  Tyrosine kinase inhibitor
  DG01917  Receptor tyrosine kinase inhibitor
  DG03203  VEGFR inhibitor
  Metabolizing enzyme substrate
  DG01633  CYP3A/CYP3A4 substrate
  DG02913  CYP3A4 substrate
  DG02925  CYP3A5 substrate

Classification
  Anatomical Therapeutic Chemical (ATC) classification > L ANTINEOPLASTIC AND IMMUNOMODULATING AGENTS > L01 ANTINEOPLASTIC AGENTS > L01E PROTEIN KINASE INHIBITORS > L01EK Vascular endothelial growth factor receptor (VEGFR) tyrosine kinase inhibitors > L01EK01 Axitinib
  USP drug classification > Antineoplastics > Molecular Target Inhibitors > Multitargeted Kinase Inhibitors > Axitinib
  Therapeutic category of drugs in Japan > 4  Agents affecting cellular function > 42  Antineoplastics > 429  Miscellaneous > 4291  Other Antitumors
  Drug groups > Antineoplastic > DG01918  Tyrosine kinase inhibitor > DG01917  Receptor tyrosine kinase inhibitor > DG03203  VEGFR inhibitor
  Drug groups > Metabolizing enzyme substrate > DG01633  CYP3A/CYP3A4 substrate > DG02913  CYP3A4 substrate
  Drug groups > Metabolizing enzyme substrate > DG02925  CYP3A5 substrate
  Target-based classification of drugs > Protein kinases > Receptor tyrosine kinases (RTK) > VEGFR family > VEGFR1 (FLT1)
  Target-based classification of drugs > Protein kinases > Receptor tyrosine kinases (RTK) > VEGFR family > VEGFR2 (KDR)
  Target-based classification of drugs > Protein kinases > Receptor tyrosine kinases (RTK) > VEGFR family > VEGFR3 (FLT4)
  New drug approvals in the USA [br08319.html] > New molecular entities and new therapeutic biological products
  New drug approvals in Europe [br08329.html] > European public assessment reports (EPAR) authorised medicine
  New drug approvals in Japan [br08318.html] > Drugs with new active ingredients
  New drug approvals in the USA, Europe and Japan [br08328.html] > Approval dates by FDA, EMA and PMDA
  Drug metabolizing enzymes and transporters [br08309.html] > Drug metabolizing enzymes

Comment
  Therapeutic category: 4291
  ATC code: L01EK01
  Product: D03218<JP/US>

Cross-references
  CAS: 319460-85-0
  PubChem: 17397371
  ChEBI: 66910
  PDB-CCD: AXI[PDBj]
  LigandBox: D03218
  J-GLOBAL: J2.302.956A
